Pathway figure: Mitochondrial–lactylation–calcium axis in sepsis-induced cardiomyopathy
Paper: Mitochondrial regulation of lactylation in sepsis-induced cardiomyopathy. Yiyue Zhong, et al. Crit Care. 2026;30(NA). PMC12821899, F3
Candidate Homo sapiens genes, from OCR of the figure and alias matching: TNF, NOD2, RYR2, LDHA, NLRP3, IRF3, NEK7, GSDMD

Caption: Mitochondrial–lactylation–calcium axis in sepsis-induced cardiomyopathy. Pathogen infection activates the NF-κB signaling pathway, triggering the release of inflammatory cytokines that induce oxidative stress and disrupt the tricarboxylic acid (TCA) cycle. This cascade depletes ATP and increases reactive oxygen species (ROS) levels. Concurrently, lactate increases p300-mediated histone lactylation, repressing mitochondrial biogenesis genes. Intracellular acidosis activates the Na⁺/H⁺ exchanger, causing Na⁺ influx; subsequent Na⁺ overload drives the Na⁺/Ca²⁺ exchanger (NCX) to the reverse mode, resulting in cytosolic Ca²⁺ accumulation. ROS-oxidized ryanodine receptor 2 (RyR2) further exacerbates sarcoplasmic reticulum Ca²⁺ leakage. The downregulation of β-adrenergic signaling inhibits L-type Ca²⁺ channel (DHPR) activity and SERCA2a activity. Collectively, Ca²⁺ mishandling and bioenergetic failure impair actin–myosin cross-bridging, leading to systolic and diastolic dysfunction. DHPR, dihydropyridine receptor; MCT, monocarboxylate transporter; NCX, Na⁺/Ca²⁺ exchanger; NHE, Na⁺/H⁺ exchanger; RyR2, ryanodine receptor 2; SERCA2a, SR Ca²⁺-ATPase; TCA, tricarboxylic acid cycle
